Organism: Mus musculus
Source: CORUM
Cell line: skeletal muscle
Purification: coimmunoprecipitation
Reference: PMID 9214383

Subunits (2):
- Sntb1 (syntrophin, basic 1): Beta-1-syntrophin
- Dmd (dystrophin, muscular dystrophy): Dystrophin

Complex: Dystrophin complex (Dmd; Stnb1)
